Pathway figure: Hippocampal Cry2 deficiency leads to cognitive impairment through the gut-brain axis mediated S1P/NLRP3/IL-1B pathway
Paper: Cry2 deficiency leads to cognitive impairment through the microbiota-gut-brain axis mediated S1P/NLRP3/IL-1β pathway in mice. Fan Geng, et al. J Neuroinflammation. 2026;23(NA). PMC12918613, F9

Caption: Hippocampal Cry2 deficiency leads to cognitive impairment through the gut-brain axis mediated S1P/NLRP3/IL-1β pathway. Hippocampal Cry2 deficiency induces gut dysbiosis, intestinal barrier disruption, and altered intestinal sphingolipid metabolism, which in turn leads to dysregulated sphingolipid metabolism in the hippocampus, elevated production of NLRP3 inflammasome, and activation of the S1P/NLRP3/IL-1β signaling pathway, ultimately resulting in cognitive impairment and exacerbated tau pathology
